EC 2.3.3.10: hydroxymethylglutaryl-CoA synthase (BRENDA) (part 5 of 5)
Reaction: acetyl-CoA + H2O + acetoacetyl-CoA = (S)-3-hydroxy-3-methylglutaryl-CoA + CoA

pH range:
- 7.5-9.5 (pH 7.5: about 60% of maximal activity, pH 9.5: about 30% of maximal activity); Brassica juncea [Nagegowda 2004]
- 7.75-9.5; Gallus gallus [Misra 1995]
- 8-9.6; Gallus gallus [Clinkenbeard 1975a]

Temperature optimum:
- 24 °C (activity assay, A412 nm assay); Homo sapiens [Andrew Skaff 2010]
- 30 °C (activity assay); Mus musculus [Andringa 2008]
- 30 °C (activity assay, A300 nm assay); Homo sapiens [Andrew Skaff 2010]
- 30 °C (assay at); Haloferax volcanii [VanNice 2013]
- 35 °C; Brassica juncea [Nagegowda 2004]
- 37 °C; Enterococcus faecalis [Sutherlin 2002]
- 45 °C; Haloferax volcanii [VanNice 2013]
- 85 °C; Pyrococcus furiosus [Tachibana 1998]

Temperature range:
- 30-45 °C (about 70% of maximal activity at 30°C and at 45°C); Brassica juncea [Nagegowda 2004]
- 65-95 °C (65°C: about 55% of maximal activity, 95°C: about 60% of maximal activity); Pyrococcus furiosus [Tachibana 1998]

pI:
- 5.69 (calculated from sequence); Matricaria chamomilla [Tao 2016]
- 6.05 (calculated from sequence); Chamaemelum nobile [Cheng 2016]

Thermal stability:
- 45 °C (in the presence of an excess of acetyl-CoA, the half-life of the active enzyme is 27 h); Haloferax volcanii [VanNice 2013]
- 90 °C (30 min, 39% loss of activity); Pyrococcus furiosus [Tachibana 1998]

Stability:
- can be rapidly frozen in solid CO2/acetone and freeze-dried for long-term storage, not stable to freezing and thawing in absence of glycerol; Bos taurus [Lowe 1985a]
- dimerization plays a role in the formation and stability of the active site; Myxococcus xanthus [Bock 2016]
- enzyme is labile to freezing and thawing, stabilized by glycerol; Saccharomyces cerevisiae [Middleton 1972b, Middleton 1975]
- enzyme is vulnerable to proteolysis, expression in Escherichia coli leads to an quite stable enzyme; Gallus gallus [Misra 1993]
- relatively stable dialyzed against 10 mM potassium phosphate in 0.1 mM dithiothreitol and EDTA for 4-10 days; Gallus gallus [Reed 1975b]

Storage:
- -20°, stored in presence of dithiothreitol and 30-50% glycerol purified enzyme retains complete activity for up to 3 months; Saccharomyces cerevisiae [Middleton 1975]
- -20°C, may be stored in 30% glycerin solution for 2-3 months with no loss of activity; Gallus gallus [Reed 1975b]
- -20°C, purified synthase may be stored for 2-3 months with little loss of activity by adding 30% glyerol; Gallus gallus [Reed 1975a]
- -20°C, stored in presence of 30% glycerol and 5 mM dithiothreitol, remains active for several months; Bos taurus [Lowe 1985a]
- -80°C, recombinant enzyme, negligible loss of activity after 1 year; Gallus gallus [Misra 1993]
- -85°C, in presence of 30% glycerol stable for over 1 year; Gallus gallus [Miziorko 1988]
- -90°C, purified synthases II-IV in 20 mM potassium phosphate, pH 7.0, 5 mM dithiothreitol, can be stored as pellets following precipitation by 60% saturated ammonium sulfate up to 3 months without loss of activity; Gallus gallus [Clinkenbeard 1975b]
- 0°C, purified synthase I stored frozen in 40% glycerol containing 20 mM potassium phosphate, pH 7.0, 5 mM dithiothreitol, stable for 3-4 months; Gallus gallus [Clinkenbeard 1975b]
- 4°C, enzyme loses activity in absence of glycerol; Saccharomyces cerevisiae [Middleton 1975]
- 4°C, in presence of 30% glycerol stable for several days; Gallus gallus [Miziorko 1988]
- 4°C, purified synthase I stored in 40% glycerol containing 20 mM potassium phosphate, pH 7.0, 5 mM dithiothreitol is unstable; Gallus gallus [Clinkenbeard 1975b]
- 4°C, purified synthases II-IV in 20 mM potassium phosphate, pH 7.0, 5 mM dithiothreitol, stable for several weeks; Gallus gallus [Clinkenbeard 1975b]
- 4°C, recombinant enzyme, loses 50% activity after 1 year; Gallus gallus [Misra 1993]

Crystal structure:
- bound covalently via Cys 117 to inhibitor (E,E)-11-(3-hydroxymethyl-4-oxo-2-oxytanyl)-3,5,7-trimethyl-2,4-undecadienoic acid, and in complex with acetyl-CoA and hydroxymethylglutaryl-CoA; Brassica juncea [Pojer 2006]
- in complex with (S)-3-hydroxy-3-methylglutaryl-CoA, sitting drop vapor diffusion method, using 0.2 M ammonium sulfate, 0.1 M Bis-Tris (pH 6.5), 25% (w/v) PEG 3350, at 20°C; Homo sapiens [Shafqat 2010]
- in complex with Co-A, sitting drop vapor diffusion method, using 0.1 M Bis-Tris (pH 6.5), 25% (w/v) polyethylene glycol (PEG) 3350, 0.2 M ammonium sulfate, at 4°C; Homo sapiens [Shafqat 2010]
- in complex with hymeglusin, hanging drop vapor diffusion method, using 0.1 M Bis-Tris (pH 6.3-6.5), 0.2 M NaCl, and 23% (w/v) polyethylene glycol 3350; Enterococcus faecalis [Skaff 2012]
- mutant A110G. Amide nitrogen of mutants S308 shifts 0.4 A toward the catalytic site cysteine residue stabilizing the intermediate negative charge. The hydroxyl group of S308 rotates to a position where it is able to stabilize the carbanion intermediate of the acetyl-S-enzyme during its condensation with acetoacetyl-CoA; Enterococcus faecalis [Steussy 2006]
- sitting drop method, 18-20°C. The crystal structure of the native complex revealed a unique, shared CoA-binding site formed by both the acetoacetyl-CoA thiolase and 3-hydroxy-3-methylglutaryl (HMG)-CoA synthase subunits thiolases (thiolases). A small scaffold protein connects the two enzymes; Methanothermococcus thermolithotrophicus [Voegeli 2018]
- sitting-drop vapor-diffusion method, crystal structures of MvaS, the HMGCS from Myxococcus xanthus, in complex with CoA and acetylated active site Cys115, with the second substrate acetoacetyl CoA and with the product of the condensation reaction, 3-hydroxy-3-methylglutaryl CoA; Myxococcus xanthus [Bock 2016]
- sitting-drop vapour-diffusion method, crystal strcuture of full-length enzyme expressed in Escherichia coli is determined at 2.0 A resolution, crystal structure of HMG-CoA synthase with acetoacetyl-CoA is determined at 2.5 A resolution; Staphylococcus aureus [Campobasso 2004]
- unliganded and in complex with its second substrate/inhibitor acetoacetyl-CoA. The acetoacetyl-CoA binary structure demonstrates reduced coenzyme A and acetoacetate covalently bound to the active site cysteine through a thioester bond; Enterococcus faecalis [Steussy 2005]

Cloning:
- 2 cytosolic HMG-CoA synthase genes, HMGS-1 and HMGs-2 described, HMGS-1 cloned in expression vector pSBLA1 and overexpressed in Escherichia coli BL21DE3 pLys S; Blattella germanica [Cabano 1997]
- cDNA cloned and sequenced; Gallus gallus, Homo sapiens, Rattus norvegicus, Mesocricetus auratus [Scharnagl 1995]
- cDNA cloned by complementation of a bap1 mutation and expressed in Saccharomyces cerevisiae; Arabidopsis thaliana [Montamat 1995]
- cDNA subcloned and expressed from a T7-based vector in Escherichia coli; Homo sapiens [Rokosz 1994]
- cloning of a gene cluster encoding enzymes responsible for the mevalonate pathway; Streptomyces sp. [Sutherlin 2002]
- expressed in 3-hydroxy-3-methylglutaryl-CoA synthase knockout yeast strain YSC6274; Tripterygium wilfordii [Liu 2014]
- expressed in Arabidopsis thaliana; Brassica juncea [Wang 2012]
- expressed in Escherichia coli BL21(DE3) cells; Enterococcus faecalis, Homo sapiens [Skaff 2012, Shafqat 2010]
- expressed in Escherichia coli BL21-Codon Plus (DE3)-RIPL cells; Homo sapiens [Puisac 2012]
- expressed in Nicotiana tabacum cultivar Xanthi; Brassica juncea [Liao 2014b]
- expression in Escherichia coli; Cricetinae, Staphylococcus aureus, Brassica juncea [Tomoda 2004, Campobasso 2004, Alex 2000]
- expression in Escherichia coli BL21(DE3); Myxococcus xanthus [Bock 2016]
- expression in Escherichia coli strain DH5a; Chamaemelum nobile [Cheng 2016]
- expression in Haloferax volcanii; Haloferax volcanii [VanNice 2013]
- expression of recombinant wild-type cytoplasmic and Cys129 mutant enzymes; Homo sapiens [Sutherlin 2002]
- expression vector pET-3d, cloned and expressed in Escherichia coli BL21 (DE3); Gallus gallus [Misra 1993, Misra 1995, Misra 1996, Chun 2000a, Chun 2000b, Misra 2003]
- His6-tagged protein from Escherichia coli,His6-BjHMGS1; Brassica juncea [Nagegowda 2004]
- HMGS1, expression in Escherichia coli; Hevea brasiliensis [Sirinupong 2005]
- into the vector pET-HSyn for expression in Escherichia coli cells; Homo sapiens [Andrew Skaff 2010]
- intronless gene, encodes for an active enzyme able to complement eukaryotic Mev-1 cells; Blattella germanica [Cabano 1997, Casals 2001]
- mvaS gene isolated, expressed in Escherichia coli from a pET28 vector; Enterococcus faecalis [Sutherlin 2002]
- pig mitochondrial HMG-CoA synthase encodes an active enzyme in the eukaryotic cell line Mev-1 and in Escherichia coli BL21 (DE3); Sus scrofa [Barrero 2001]
- rat mitochondrial HMG-CoA synthase encodes an active enzyme in the eukaryotic cell line Mev-1 in Escherichia coli BL21 (DE3); Rattus norvegicus [Barrero 2001]

Purification:
- cytosolic synthase; Gallus gallus [Clinkenbeard 1975a]
- mitochondria are prepared; Mus musculus [Andringa 2008]
- mitochondrial form; Gallus gallus [Reed 1975a, Menahan 1981]
- Ni-Sepharose resin column chromatography and Superdex 200 gel filtration; Homo sapiens [Shafqat 2010]
- Ni2+-NTA Sepharose column chromatography and Resource Q anion-exchange column chromatography; Enterococcus faecalis [Skaff 2012]
- partially; Saccharomyces cerevisiae, Rattus norvegicus, Gallus gallus [Miziorko 1975, Greenspan 1987, Scharnagl 1995]
- recombinant; Cricetinae, Staphylococcus aureus [Tomoda 2004, Campobasso 2004]
- recombinant enzyme; Blattella germanica, Enterococcus faecalis [Cabano 1997, Sutherlin 2002]
- recombinant enzyme, expressed in Escherichia coli; Gallus gallus [Misra 1993]
- several mutants partially purified; Gallus gallus [Chun 2000a]
- synthase species I-IV; Gallus gallus [Clinkenbeard 1975b]

Application:
- agriculture (overexpression of Brassica juncea wild-type and mutant (S359A) 3-hydroxy-3-methylglutaryl-coenzyme A synthase in Solanum lycopersicum, causes an accumulation of mevalonate-derived squalene and phytosterols, as well as methylerythritol phosphate (methylerythritol phosphate)-derived alpha-tocopherol (vitamin E) and carotenoids. Genes associated with the biosyntheses of C10, C15 and C20 universal precursors of isoprenoids, phytosterols, brassino-steroids, dolichols, methylerythritol phosphate, carotenoid and vitamin E are upregulated. In S359A tomato fruits, increased squalene and phytosterol contents over wild-type fruits are attributed to heightened SlHMGR2, SlFPS1, SlSQS and SlCYP710A11 expression. In both tomato wild-type and S359A fruits, the up-regulation of SlGPS and SlGGPPS1 in the mevalonate pathway that leads to alpha-tocopherol and carotenoid accumulation indicates cross-talk between the mevalonate and methylerythritol phosphate pathways. The manipulation of Brassica juncea 3-hydroxy-3-methylglutaryl-coenzyme A synthase 1 (HMGS1) represents a promising strategy to simultaneously elevate health-promoting squalene, phytosterols, alpha-tocopherol and carotenoids in tomato, an edible fruit); Brassica juncea [Liao 2018]
- analysis (a visible wavelength spectrophotometric assay suitable for high-throughput screening of 3-hydroxy-3-methylglutaryl-CoA synthase is established); Homo sapiens [Andrew Skaff 2010]
- food industry (overexpression of Brassica juncea wild-type and mutant (S359A) 3-hydroxy-3-methylglutaryl-coenzyme A synthase in Solanum lycopersicum, causes an accumulation of mevalonate-derived squalene and phytosterols, as well as methylerythritol phosphate (methylerythritol phosphate)-derived alpha-tocopherol (vitamin E) and carotenoids. Genes associated with the biosyntheses of C10, C15 and C20 universal precursors of isoprenoids, phytosterols, brassino-steroids, dolichols, methylerythritol phosphate, carotenoid and vitamin E are upregulated. In S359A tomato fruits, increased squalene and phytosterol contents over wild-type fruits are attributed to heightened SlHMGR2, SlFPS1, SlSQS and SlCYP710A11 expression. In both tomato wild-type and S359A fruits, the up-regulation of SlGPS and SlGGPPS1 in the mevalonate pathway that leads to alpha-tocopherol and carotenoid accumulation indicates cross-talk between the mevalonate and methylerythritol phosphate pathways. The manipulation of Brassica juncea 3-hydroxy-3-methylglutaryl-coenzyme A synthase 1 (HMGS1) represents a promising strategy to simultaneously elevate health-promoting squalene, phytosterols, alpha-tocopherol and carotenoids in tomato, an edible fruit); Brassica juncea [Liao 2018]
- medicine; Homo sapiens [Sutherlin 2002]
- medicine (acetaminophen, APAP, is a leading cause of drug-induced liver failure); Mus musculus [Andringa 2008]
- medicine (deficiency of the mitochondrial isoform correlates with human metabolic disease, cytosolic isoform is potentially useful target for drugs aimed at lowering cholesterol levels); Homo sapiens [Rokosz 1994, Chun 2000a]
- medicine (enzyme is of growing medical interest as it is highly regulated); Homo sapiens [Scharnagl 1995]
- medicine (expression of isoform HMGCS2 is down-regulated in 90% of Myc-dependent colon and rectum tumors. Protein expression is down-regulated preferentially in moderately and poorly differentiated carcinomas. In addition, it is also down-regulated in 80% of small intestine Myc-independent tumors); Homo sapiens [Camarero 2006]
- medicine (potential of the mevalonate pathway enzymes of enterococci as targets for antibiotics); Enterococcus faecalis [Sutherlin 2002]
- medicine (target of a potent antisteroidogenic drug); Homo sapiens [Misra 1996, Chun 2000b]
- medicine (the ketogenic HMG-CoA synthase 1/HMG-CoA lyase-acetoacetate axis may represent a promising therapeutic target for managing BRAFV600E-positive human cancers); Homo sapiens [Zhao 2017]
- synthesis (use of crystal structure of enzyme in complex with inhibitor (E,E)-11-(3-hydroxymethyl-4-oxo-2-oxytanyl)-3,5,7-trimethyl-2,4-undecadienoic acid as starting point for structure-based design of inhibitors); Brassica juncea [Pojer 2006]

Names used:
- 3-hydroxy-3-methylglutaryl (HMG)-CoA synthase; Methanothermococcus thermolithotrophicus [Voegeli 2018]
- 3-hydroxy-3-methylglutaryl CoA synthase; Haloferax volcanii [VanNice 2013]
- 3-hydroxy-3-methylglutaryl CoA synthase I; Danio rerio [Mathews 2014]
- 3-hydroxy-3-methylglutaryl coenzyme A synthase; Rattus norvegicus, Cricetinae, Homo sapiens, Haloferax volcanii, Gossypium hirsutum, Chamaemelum nobile [Madsen 1999, Tomoda 2004, Shafqat 2010, VanNice 2013, Liu 2019, Cheng 2016]
- 3-hydroxy-3-methylglutaryl-CoA synthase; Rattus norvegicus, Sus scrofa, Staphylococcus aureus, Hevea brasiliensis, Homo sapiens, Brassica juncea, Tripterygium wilfordii, Camptotheca acuminata, Arabidopsis thaliana [Hegardt 1999, Campobasso 2004, Sirinupong 2005, Andrew Skaff 2010, Wang 2012, Liu 2014, Kai 2013, Liao 2020]
- 3-hydroxy-3-methylglutaryl-CoA synthase 1; Brassica juncea [Nagegowda 2004]
- 3-hydroxy-3-methylglutaryl-CoA synthase 2; Mus musculus [Andringa 2008]
- 3-hydroxy-3-methylglutaryl-coenzyme A synthase; Rattus norvegicus, Picrorhiza kurrooa, Theobroma cacao, Siraitia grosvenorii, Artemisia annua, Chara vulgaris, Ricinus communis, Camellia sinensis, Panax ginseng, Medicago truncatula, Mesocricetus auratus, Catharanthus roseus, Arabidopsis thaliana, Gallus gallus, Pinus sylvestris, Sus scrofa, Populus trichocarpa x Populus deltoides, Brassica juncea, Taxus x media, Solanum lycopersicum, Salvia miltiorrhiza, Camptotheca acuminata, Hevea brasiliensis, Homo sapiens, Melampsora larici-populina, Pyrococcus furiosus, Ginkgo biloba, Matricaria chamomilla, Litsea cubeba [Yi 2010, Chang 2015, Liao 2014a, Liao 2014b, Tachibana 1998, Meng 2018, Tao 2016, Liao 2018, Wu 2020]
- 3-hydroxy-3-methylglutaryl_coenzyme A synthase; Camptotheca acuminata [Kai 2013]
- 3-hydroxyl-3-methyl-glutaryl-CoA synthase; Homo sapiens [Castro 2007]
- BjHMGS1; Brassica juncea [Nagegowda 2005]
- BjHMGS2; Brassica juncea [Nagegowda 2005]
- BjHMGS3; Brassica juncea [Nagegowda 2005]
- BjHMGS4; Brassica juncea [Nagegowda 2005]
- GbHMGS2; Ginkgo biloba [Meng 2018]
- GhHMGS1A; Gossypium hirsutum [Liu 2019]
- GhHMGS1D; Gossypium hirsutum [Liu 2019]
- GhHMGS2D; Gossypium hirsutum [Liu 2019]
- GhHMGS3A; Gossypium hirsutum [Liu 2019]
- GhHMGS3D; Gossypium hirsutum [Liu 2019]
- HGMS; Camptotheca acuminata [Kai 2013]
- HMG-CoA; Homo sapiens [Andrew Skaff 2010]
- HMG-CoA synthase; Rattus norvegicus, Cricetinae, Brassica juncea, Mus musculus, Enterococcus faecalis, Homo sapiens, Pyrococcus furiosus, Myxococcus xanthus, Arabidopsis thaliana, Methanothermococcus thermolithotrophicus, Hevea brasiliensis [Madsen 1999, Tomoda 2004, Nagegowda 2005, Yi 2010, Andringa 2008, Skaff 2012, Shafqat 2010, Puisac 2012, Tachibana 1998, Wang 2016, Bock 2016, Liao 2020, Voegeli 2018, Wu 2018]
- HMG-CoA synthase 1; Brassica juncea, Homo sapiens [Nagegowda 2004, Wang 2012, Liao 2014b, Zhao 2017]
- HMG-CoS synthase; Staphylococcus aureus [Campobasso 2004]
- HMGCS; Homo sapiens, Haloferax volcanii, Methanothermococcus thermolithotrophicus [Shafqat 2010, VanNice 2013, Voegeli 2018]
- HMGCS1; Danio rerio, Rattus norvegicus, Homo sapiens [Mathews 2014, Wang 2016, Zhao 2017]
- HMGCS1 (isoform); Homo sapiens [Shafqat 2010]
- HMGCS2; Homo sapiens, Rattus norvegicus [Camarero 2006, Yi 2010, Puisac 2012, Satoh 2013, Wang 2016]
- HMGCS2 (isoform); Homo sapiens [Shafqat 2010]
- HMGS; Brassica juncea, Vitis vinifera x Vitis vinifera, Vitis vinifera x Vitis riparia, Picrorhiza kurrooa, Theobroma cacao, Siraitia grosvenorii, Artemisia annua, Chara vulgaris, Ricinus communis, Camellia sinensis, Panax ginseng, Medicago truncatula, Tripterygium wilfordii, Mesocricetus auratus, Catharanthus roseus, Arabidopsis thaliana, Gallus gallus, Pinus sylvestris, Rattus norvegicus, Sus scrofa, Populus trichocarpa x Populus deltoides, Taxus x media, Solanum lycopersicum, Salvia miltiorrhiza, Camptotheca acuminata, Hevea brasiliensis, Homo sapiens, Melampsora larici-populina, Gossypium hirsutum, Matricaria chamomilla, Chamaemelum nobile [Alex 2000, Battilana 2009, Wang 2012, Chang 2015, Liu 2014, Liao 2014a, Liu 2019, Tao 2016, Cheng 2016, Uthup 2016, Wu 2018]
- HMGS-2; Hevea brasiliensis [Uthup 2016]
- HMGS1; Hevea brasiliensis, Brassica juncea [Sirinupong 2005, Liao 2014b, Uthup 2016, Liao 2018]
- HMGS2; Hevea brasiliensis [Sirinupong 2005]
- hydroxy-methylglutaryl coenzyme-A synthase; Hevea brasiliensis [Uthup 2016]
- hydroxymethylglutaryl CoA synthase 2; Rattus norvegicus [Satoh 2013]
- hydroxymethylglutaryl coenzyme A synthase; Vitis vinifera x Vitis vinifera, Vitis vinifera x Vitis riparia [Battilana 2009]
- hydroxymethylglutaryl-CoA synthase; Rattus norvegicus [Yi 2010]
- LcHMGS; Litsea cubeba [Wu 2020]
- mvaS; Enterococcus faecalis, Myxococcus xanthus [Skaff 2012, Bock 2016]

References:
[Middleton 1972b] Middleton, B.; Tubbs, P.K. The purification and some properties of 3-hydroxy-3-methylglutaryl-coenzyme A synthase from baker's yeast (1972), Biochem. J., 126, 27-34.
[Clinkenbeard 1975a] Clinkenbeard, K.D.; Sugiyama, T.; Lane, M.D. Cytosolic 3-hydroxy-3-methylglutaryl-CoA synthase from chicken liver (1975), Methods Enzymol., 35 B, 160-167.
[Clinkenbeard 1975b] Clinkenbeard, K.D.; Sugiyama, T.; Reed, W.D.; Lane, M.D. Cyoplasmic 3-hydroxy-3-methylglutaryl coenzyme A synthase from liver (1975), J. Biol. Chem., 250, 3124-3135.
[Middleton 1975] Middleton, B.; Tubbs, P.K. 3-Hydroxy-3-methylglutaryl-CoA synthase from baker's yeast (1975), Methods Enzymol., 35 B, 173-177.
[Miziorko 1975] Miziorko, H.M.; Clinkenbeard, K.D.; Reed, W.D.; Lane, M.D. 3-Hydroxy-3-methylglutaryl coenzyme A synthase (1975), J. Biol. Chem., 250, 5768-5773.
[Reed 1975a] Reed, W.D.; Clinkenbeard, K.D.; Lane, M.D. Molecular and catalytic properties of mitochondrial (ketogenic) 3-hydroxy-3-methylglutaryl coenzyme A synthase of liver (1975), J. Biol. Chem., 250, 3117-3123.
[Reed 1975b] Reed, W.D.; Lane, M.D. Mitochondrial 3-hydroxy-3-methylglutaryl-CoA synthase from chicken liver (1975), Methods Enzymol., 35 B, 155-160.
[Menahan 1981] Menahan, L.A.; Hron, W.T.; Hinkelman, D.G.; Miziorko, H.M. Interrelationships between 3-hydroxy-3-methylglutaryl-CoA synthase, aetoacetyl-CoA and ketogenesis (1981), Eur. J. Biochem., 119, 287-296.
[Lowe 1985a] Lowe, D.M.; Tubbs, P.K. 3-Hydroxy-3-methylglutaryl-coenzyme A synthase from ox liver (1985), Biochem. J., 227, 591-599.
[Greenspan 1987] Greenspan, M.D.; Yudkovitz, J.B.; Lo, C.Y.L.; Chen, J.S.; Alberts, A.W.; Hunt, V.M.; Chang, M.N.; Yang, S.S.; Thompson, K.L.; Chiang, Y.C.P.; Chabala, J.C.; Monaghan, R.L.; Schwartz, R.L. Inhibition of hydroxymethylglutaryl-coenzyme A synthase by L659,699 (1987), Proc. Natl. Acad. Sci. USA, 84, 7488-7492.
[Miziorko 1988] Miziorko, H.M. 3-Hydroxy-3-methylglutaryl-CoA synthase from chicken liver (1988), Methods Enzymol., 110, 19-26.
[Misra 1993] Misra, I.; Narasimhan, C.; Miziorko, H.M. Avian 3-hydroxy-3-methylglutaryl-CoA synthase (1993), J. Biol. Chem., 268, 12129-12135.
[Rokosz 1994] Rokosz, L.L.; Boulton, D.A.; Butkiewicz, E.A.; Sanyal, G.; Cueto, M.A.; Lachance, P.A.; Hermes, J.D. Human cytoplasmic 3-hydroxy-3-methylglutaryl coenzyme A synthase: expression, purification, andcharacterization of recombinant wild-type and cys-129 mutant enzymes (1994), Arch. Biochem. Biophys., 312, 1-13.
[Misra 1995] Misra, I.; Charlier, H.A.; Miziorko, H.M. Avian cytosolic 3-hydroxy-3-methylglutaryl-CoA synthase. Evaluation of the role of cysteines in reaction chemistry (1995), Biochim. Biophys. Acta, 1247, 253-259.
[Montamat 1995] Montamat, F.; Guilloton, M.; Karst, F.; Delrot, S. Isolation and characterization of a cDNA encoding Arabidopsis thaliana 3-hydroxy-3-methylglutaryl-coenzyme A synthase (1995), Gene, 167, 197-201.
[Scharnagl 1995] Scharnagl, H.; März, W.; Schliack, M.; Löser, R.; Gross, W. A novel assay of cytosolic 3-hydroxy-3-methylglutaryl-coenzyme A synthase activity using reversed-phase ion-pair chromatography: demonstration that Lifibrol (K12.148) modulates the enzyme activity (1995), J. Lipid Res., 36, 622-627.
[Misra 1996] Misra, I.; Miziorko, H.M. Evidence for the interaction of avian 3-hydroxy-3-methylglutaryl-CoA synthase H264 with acetoacetyl-CoA (1996), Biochemistry, 35, 9610-9616.
[Cabano 1997] Cabano, J.; Buesa, C.; Hegardt, F.G.; Marrero, P.F. Catalytic properties of recombinant 3-hydroxy-3-methylglutaryl coenzyme A synthase-1 from Blattella germanica (1997), Insect Biochem. Mol. Biol., 27, 499-505.
[Chun 2000a] Chun, K.Y.; Vinarov, D.A.; Miziorko, H.M. 3-Hydroxy-3-methylglutaryl-CoA synthase: Participation of invariant acidic residues in formation of the acetyl-S-enzyme reaction intermediate (2000), Biochemistry, 39, 14670-14681.
[Chun 2000b] Chun, K.Y.; Vinarov, D.A.; Zajicek, J.; Miziorko, H.M. 3-hydroxy-3-methylglutaryl-CoA synthase. A role for glutamate 95 in general acid/base catalysis of C-C bond formation (2000), J. Biol. Chem., 275, 17946-17953.
[Barrero 2001] Barrero, M.J.; Alho, C.S.; Ortiz, J.A.; Hegardt, F.G.; Haro, D.; Marrero, P.F. Low activity of mitochondrial HMG-CoA synthase in liver of starved pigletsis due to low levels of protein despite high mRNA levels (2001), Arch. Biochem. Biophys., 385, 364-371.
[Casals 2001] Casals, N.; Buesa, C.; Marrero, P.F.; Belles, X.; Hegardt, F.G. 3-Hydroxy-3-methylglutaryl coenzyme A synthase-1 of Blattella germanica has structural and functional features of an active retrogene (2001), Insect Biochem. Mol. Biol., 31, 425-433.
[Sutherlin 2002] Sutherlin, A.; Hedl, M.; Sanchez-Neri, B.; Burgner, J.W.; Stauffacher, C.V.; Rodwell, V.W. Enterococcus faecalis 3-hydroxy-3-methylglutaryl coenzyme A synthase, an enzyme of isopentenyl diphosphate biosynthesis (2002), J. Bacteriol., 184, 4065-4070.
[Misra 2003] Misra, I.; Wang, C.Z.; Miziorko, H.M. The influence of conserved aromatic residues in 3-hydroxy-3-methylglutaryl-CoA synthase (2003), J. Biol. Chem., 12, 12.
[Hegardt 1999] Hegardt, F.G. Mitochondrial 3-hydroxy-3-methylglutaryl-CoA synthase: a control enzyme in ketogenesis (1999), Biochem. J., 338, 569-582.
[Nagegowda 2004] Nagegowda, D.A.; Bach, T.J.; Chye, M.L. Brassica juncea 3-hydroxy-3-methylglutaryl (HMG)-CoA synthase 1: expression and characterization of recombinant wild-type and mutant enzymes (2004), Biochem. J., 383, 517-527.
[Madsen 1999] Madsen, L.; Garras, A.; Asins, G.; Serra, D.; Hegardt, F.G.; Berge, R.K. Mitochondrial 3-hydroxy-3-methylglutaryl coenzyme A synthase and carnitine palmitoyltransferase II as potential control sites for ketogenesis during mitochondrion and peroxisome proliferation (1999), Biochem. Pharmacol., 57, 1011-1019.
[Tomoda 2004] Tomoda, H.; Ohbayashi, N.; Morikawa, Y.; Kumagai, H.; Omura, S. Binding site for fungal beta-lactone hymeglusin on cytosolic 3-hydroxy-3-methylglutaryl coenzyme A synthase (2004), Biochim. Biophys. Acta, 1636, 22-28.
[Campobasso 2004] Campobasso, N.; Patel, M.; Wilding, I.E.; Kallender, H.; Rosenberg, M.; Gwynn, M.N. Staphylococcus aureus 3-hydroxy-3-methylglutaryl-CoA synthase: crystal structure and mechanism (2004), J. Biol. Chem., 279, 44883-44888.
[Alex 2000] Alex, D.; Bach, T.J.; Chye, M.L. Expression of Brassica juncea 3-hydroxy-3-methylglutaryl CoA synthase is developmentally regulated and stress-responsive (2000), Plant J., 22, 415-426.
[Sirinupong 2005] Sirinupong, N.; Suwanmanee, P.; Doolittle, R.F.; Suvachitanont, W. Molecular cloning of a new cDNA and expression of 3-hydroxy-3-methylglutaryl-CoA synthase gene from Hevea brasiliensis (2005), Planta, 221, 502-512.
[Nagegowda 2005] Nagegowda, D.A.; Ramalingam, S.; Hemmerlin, A.; Bach, T.J.; Chye, M.L. Brassica juncea HMG-CoA synthase: localization of mRNA and protein (2005), Planta, 221, 844-856.
[Steussy 2005] Steussy, C.N.; Vartia, A.A.; Burgner, J.W.; Sutherlin, A.; Rodwell, V.W.; Stauffacher, C.V. X-ray crystal structures of HMG-CoA synthase from Enterococcus faecalis and a complex with its second substrate/inhibitor acetoacetyl-CoA (2005), Biochemistry, 44, 14256-14267.
[Steussy 2006] Steussy, C.N.; Robison, A.D.; Tetrick, A.M.; Knight, J.T.; Rodwell, V.W.; Stauffacher, C.V.; Sutherlin, A.L. A structural limitation on enzyme activity: the case of HMG-CoA synthase (2006), Biochemistry, 45, 14407-14414.
[Camarero 2006] Camarero, N.; Mascaro, C.; Mayordomo, C.; Vilardell, F.; Haro, D.; Marrero, P.F. Ketogenic HMGCS2 Is a c-Myc target gene expressed in differentiated cells of human colonic epithelium and down-regulated in colon cancer (2006), Mol. Cancer Res., 4, 645-653.
[Pojer 2006] Pojer, F.; Ferrer, J.L.; Richard, S.B.; Nagegowda, D.A.; Chye, M.L.; Bach, T.J.; Noel, J.P. Structural basis for the design of potent and species-specific inhibitors of 3-hydroxy-3-methylglutaryl CoA synthases (2006), Proc. Natl. Acad. Sci. USA, 103, 11491-11496.
[Castro 2007] Castro, J.; Amigo, L.; Miquel, J.F.; Gaelman, C.; Crovari, F.; Raddatz, A.; Zanlungo, S.; Jalil, R.; Rudling, M.; Nervi, F. Increased activity of hepatic microsomal triglyceride transfer protein and bile acid synthesis in gallstone disease (2007), Hepatology, 45, 1261-1266.
[Andrew Skaff 2010] Andrew Skaff, D.; Miziorko, H.M. A visible wavelength spectrophotometric assay suitable for high-throughput screening of 3-hydroxy-3-methylglutaryl-CoA synthase (2010), Anal. Biochem., 396, 96-102.
[Yi 2010] Yi, W.; Fu, P.; Fan, Z.; Aso, H.; Tian, C.; Meng, Y.; Liu, J.; Yamori, Y.; Nara, Y.; Ying, C. Mitochondrial HMG-CoA synthase partially contributes to antioxidant protection in the kidney of stroke-prone spontaneously hypertensive rats (2010), Nutrition, 26, 1176-1180.
[Battilana 2009] Battilana, J.; Costantini, L.; Emanuelli, F.; Sevini, F.; Segala, C.; Moser, S.; Velasco, R.; Versini, G.; Stella Grando, M. The 1-deoxy-D: -xylulose 5-phosphate synthase gene co-localizes with a major QTL affecting monoterpene content in grapevine (2009), Theor. Appl. Genet., 118, 653-669.
[Andringa 2008] Andringa, K.K.; Bajt, M.L.; Jaeschke, H.; Bailey, S.M. Mitochondrial protein thiol modifications in acetaminophen hepatotoxicity: effect on HMG-CoA synthase (2008), Toxicol. Lett., 177, 188-197.
[Skaff 2012] Skaff, D.A.; Ramyar, K.X.; McWhorter, W.J.; Barta, M.L.; Geisbrecht, B.V.; Miziorko, H.M. Biochemical and structural basis for inhibition of Enterococcus faecalis hydroxymethylglutaryl-CoA synthase, mvaS, by hymeglusin (2012), Biochemistry, 51, 4713-4722.
[Shafqat 2010] Shafqat, N.; Turnbull, A.; Zschocke, J.; Oppermann, U.; Yue, W.W. Crystal structures of human HMG-CoA synthase isoforms provide insights into inherited ketogenesis disorders and inhibitor design (2010), J. Mol. Biol., 398, 497-506.
[Puisac 2012] Puisac, B.; Ramos, M.; Arnedo, M.; Menao, S.; Gil-Rodriguez, M.C.; Teresa-Rodrigo, M.E.; Pie, A.; de Karam, J.C.; Wesselink, J.J.; Gimenez, I.; Ramos, F.J.; Casals, N.; Gomez-Puertas, P.; Hegardt, F.G.; Pie, J. Characterization of splice variants of the genes encoding human mitochondrial HMG-CoA lyase and HMG-CoA synthase, the main enzymes of the ketogenesis pathway (2012), Mol. Biol. Rep., 39, 4777-4785.
[Wang 2012] Wang, H.; Nagegowda, D.A.; Rawat, R.; Bouvier-Nave, P.; Guo, D.; Bach, T.J.; Chye, M.L. Overexpression of Brassica juncea wild-type and mutant HMG-CoA synthase 1 in Arabidopsis up-regulates genes in sterol biosynthesis and enhances sterol production and stress tolerance (2012), Plant Biotechnol. J., 10, 31-42.
[Satoh 2013] Satoh, M.; Haruta-Satoh, E.; Yamada, M.; Kado, S.; Nomura, F. Overexpression of hydroxymethylglutaryl CoA synthase 2 and 2,4-dienoyl-CoA reductase in rat pancreas following chronic alcohol consumption (2013), Pancreas, 42, 475-482.
[VanNice 2013] VanNice, J.C.; Skaff, D.A.; Wyckoff, G.J.; Miziorko, H.M. Expression in Haloferax volcanii of 3-hydroxy-3-methylglutaryl coenzyme A synthase facilitates isolation and characterization of the active form of a key enzyme required for polyisoprenoid cell membrane biosynthesis in halophilic archaea (2013), J. Bacteriol., 195, 3854-3862.
[Chang 2015] Chang, J.; Ning, Y.; Xu, F.; Cheng, S.; Li, X. Research advance of 3-hydroxy-3-methylglutaryl-coenzyme A synthase in plant isoprenoid biosynthesis (2015), J. Anim. Plant Sci., 25, 1441-1450.
[Mathews 2014] Mathews, E.S.; Mawdsley, D.J.; Walker, M.; Hines, J.H.; Pozzoli, M.; Appel, B. Mutation of 3-hydroxy-3-methylglutaryl CoA synthase I reveals requirements for isoprenoid and cholesterol synthesis in oligodendrocyte migration arrest, axon wrapping, and myelin gene expression (2014), J. Neurosci., 34, 3402-3412.
[Liu 2014] Liu, Y.; Zhao, Y.; Zhang, M.; Su, P.; Wang, X.; Zhang, X.; Gao, W.; Huang, L. Cloning and characterisation of the gene encoding 3-hydroxy-3-methylglutaryl-CoA synthase in Tripterygium wilfordii (2014), Molecules, 19, 19696-19707.
[Liao 2014a] Liao, P.; Wang, H.; Hemmerlin, A.; Nagegowda, D.A.; Bach, T.J.; Wang, M.; Chye, M.L. Past achievements, current status and future perspectives of studies on 3-hydroxy-3-methylglutaryl-CoA synthase (HMGS) in the mevalonate (MVA) pathway (2014), Plant Cell Rep., 33, 1005-1022.
[Liao 2014b] Liao, P.; Wang, H.; Wang, M.; Hsiao, A.S.; Bach, T.J.; Chye, M.L. Transgenic tobacco overexpressing Brassica juncea HMG-CoA synthase 1 shows increased plant growth, pod size and seed yield (2014), PLoS ONE, 9, e98264.
[Kai 2013] Kai, G.; Li, S.; Wang, W.; Lu, Y.; Wang, J.; Liao, P.; Cui, L. Molecular cloning and expression analysis of a gene encoding 3-hydroxy-3-methylglutaryl-CoA synthase from Camptotheca acuminata (2013), Russ. J. Plant Physiol., 60, 131-138.
[Tachibana 1998] Tachibana, A.; Yano, Y.; Otani, S.; Taniguchi, M. Non-radiochemical 3-hydroxy-3-methylglutaryl-coenzyme a synthase assay by reversed-phase HPLC without using ion-pair reagent (1998), J. Ferment. Bioeng., 86, 523-526 .
[Meng 2018] Meng, X.; Xu, F.; Song, Q.; Ye, J.; Liao, Y.; Zhang, W. Isolation, characterization and functional analysis of a novel 3-hydroxy-3-methylglutaryl-coenzyme A synthase gene (GbHMGS2) from Ginkgo biloba (2018), Acta Physiol. Plant., 40, 72 .
[Wang 2016] Wang, F.; Xiang, H.; Fischer, G.; Liu, Z.; Dupont, M.J.; Hogan, Q.H.; Yu, H. HMG-CoA synthase isoenzymes 1 and 2 localize to satellite glial cells in dorsal root ganglia and are differentially regulated by peripheral nerve injury (2016), Brain Res., 1652, 62-70 .
[Liu 2019] Liu, W.; Zhang, Z.; Zhu, W.; Ren, Z.; Jia, L.; Li, W.; Ma, Z. Evolutionary conservation and divergence of genes encoding 3-hydroxy-3-methylglutaryl coenzyme A synthase in the allotetraploid cotton species Gossypium hirsutum (2019), Cells, 8, 412 .
[Bock 2016] Bock, T.; Kasten, J.; Mueller, R.; Blankenfeldt, W. Crystal structure of the HMG-CoA synthase MvaS from the Gram-negative bacterium Myxococcus xanthus (2016), ChemBioChem, 17, 1257-1262 .
[Tao 2016] Tao, T.; Chen, Q.; Meng, X.; Yan, J.; Xu, F.; Chang, J. Molecular cloning, characterization, and functional analysis of a gene encoding 3-hydroxy-3-methylglutaryl-coenzyme A synthase from Matricaria chamomilla (2016), Genes Genomics, 38, 1179-1187 .
[Zhao 2017] Zhao, L.; Fan, J.; Xia, S.; Pan, Y.; Liu, S.; Qian, G.; Qian, Z.; Kang, H.B.; Arbiser, J.L.; Pollack, B.P.; Kudchadkar, R.R.; Lawson, D.H.; Rossi, M.; Abdel-Wahab, O.; Merghoub, T.; Khoury, H.J.; Khuri, F.R.; Boise, L.H.; Lonial, S.; Chen, F.; Chen, J.; Lin, R. HMG-CoA synthase 1 is a synthetic lethal partner of BRAFV600E in human cancers (2017), J. Biol. Chem., 292, 10142-10152 .
[Liao 2020] Liao, P.; Lung, S.C.; Chan, W.L.; Bach, T.J.; Lo, C.; Chye, M.L. Overexpression of HMG-CoA synthase promotes Arabidopsis root growth and adversely affects glucosinolate biosynthesis (2020), J. Exp. Bot., 71, 272-289 .
[Cheng 2016] Cheng, S.; Wang, X.; Xu, F.; Chen, Q.; Tao, T.; Lei, J.; Zhang, W.; Liao, Y.; Chang, J.; Li, X. Cloning, expression profiling and functional analysis of CnHMGS, a gene encoding 3-hydroxy-3-methylglutaryl coenzyme A synthase from Chamaemelum nobile (2016), Molecules, 21, 316 .
[Uthup 2016] Uthup, T.K.; Rajamani, A.; Ravindran, M.; Saha, T. Molecular evolution and functional characterisation of haplotypes of an important rubber biosynthesis gene in Hevea brasiliensis (2016), Plant Biol., 18, 720-728 .
[Liao 2018] Liao, P.; Chen, X.; Wang, M.; Bach, T.J.; Chye, M.L. Improved fruit alpha-tocopherol, carotenoid, squalene and phytosterol contents through manipulation of Brassica juncea 3-HYDROXY-3-METHYLGLUTARYL-COA SYNTHASE1 in transgenic tomato (2018), Plant Biotechnol. J., 16, 784-796 .
[Voegeli 2018] Voegeli, B.; Engilberge, S.; Girard, E.; Riobe, F.; Maury, O.; Erb, T.J.; Shima, S.; Wagner, T. Archaeal acetoacetyl-CoA thiolase/HMG-CoA synthase complex channels the intermediate via a fused CoA-binding site (2018), Proc. Natl. Acad. Sci. USA, 115, 3380-3385 .
[Wu 2020] Wu, L.; Zhao, Y.; Zhang, Q.; Chen, Y.; Gao, M.; Wang, Y. Overexpression of the 3-hydroxy-3-methylglutaryl-CoA synthase gene LcHMGS effectively increases the yield of monoterpenes and sesquiterpenes (2020), Tree Physiol., 40, 1095-1107 .
[Wu 2018] Wu, C.; Lan, L.; Li, Y.; Nie, Z.; Zeng, R. The relationship between latex metabolism gene expression with rubber yield and related traits in Hevea brasiliensis (2018), BMC Genomics, 19, 897 .